MNXR181755: aldehyde dehydrogenase [NAD(P)+]

Reaction: 2-hydroxy-4-isopropenylcyclohexanecarboxylic acid (MNXM14248) + NADPH (MNXM738702) = (6E)-8-oxogeranial (MNXM1790) + NADP(+) (MNXM5) + H2O (WATER)
Not balanced or not checked.
EC numbers: 1.2.1.5 (aldehyde dehydrogenase [NAD(P)(+)])

The same reaction in each source database:
- ModelSEED rxn36438 (aldehyde dehydrogenase [NAD(P)+]; ALDEHYDE-DEHYDROGENASE-NADORNOP+-RXN.c.metaexp.CPD-12444_CPD-9978_NADP_NADPH; ALDH; aldehyde:NAD(P)+ oxidoreductase): H2O + NADP + 8-Oxogeranial = NADPH + 6-hydroxy-perillate
